PLK1
Drosophila melanogaster, iPTMnet

Note: the organism is that of the substrates

Substrates (phosphorylation sites) (1):
- mei-S332 (meiotic from via Salaria 332): T331 (UniProt); PMID 15621529
